The Balance of Expression of Dihydroflavonol 4-reductase and Flavonol Synthase Regulates Flavonoid Biosynthesis and Red Foliage Coloration in Crabapples
The Balance of Expression of Dihydroflavonol 4-reductase and Flavonol Synthase Regulates Flavonoid Biosynthesis and Red Foliage Coloration in Crabapples. Ji Tian, et al. Sci Rep. 2015;5:12228. PMC4507444, F1

Enzymes required for flavonol and anthocyanin synthesis: CHS, chalcone synthase; CHI, chalcone isomerase; F3H, flavanone 3-hydroxylase; FLS, flavonol synthase; DFR, dihydroflavonol 4-reductase; F’3H, flavonoid 3′-monooxygenase; ANS, anthocyanidin synthase; GTs, glucosyltransferases; ATs, anthocyanin aromatic acyltransferases.
